NADPH oxidase 5
KEGG ortholog K21424
Symbol: NOX5
EC: 1.6.3.-

Functional classification:
KEGG Orthology (KO) > Brite Hierarchies > Protein families: genetic information processing > Membrane trafficking
Membrane trafficking > Others > NADPH oxidases (Nox) and associated proteins > NADPH oxidases

Genes in model organisms:
Homo sapiens (human): SPESP1-NOX5, NOX5
Drosophila melanogaster (fruit fly): Nox
Danio rerio (zebrafish): nox5

Cross-references:
GO: 0016175
TC: 5.B.1.1.5

References:
Banfi B et al. A Ca(2+)-activated NADPH oxidase in testis, spleen, and lymph nodes. J Biol Chem 276:37594-601 (2001) PMID:11483596
